SRF (Homo sapiens): relations recorded in PhosphoSitePlus

SRF has its phosphorylation controlled by CAMK2A [PMID 1547771, 8413226, 10318869, 11859076, 12660819, 12684542 and 7 more]; CSNK2A1 [PMID 1547771, 2046671, 18669648, 19778940, 20363803, 22115753 and 1 more]; DMPK [PMID 12809504, 19778940]; GSK3B [PMID 12684542, 18669648, 19664994, 20068231, 21659604, 21712546 and 19 more]; MAPKAPK2 [PMID 1547771, 8413226, 10318869, 11859076, 12660819, 12684542 and 7 more]; PRKACA [PMID 12809504, 19778940]; PRKCA [PMID 12809504, 16537394, 19778940]; PRKDC [PMID 8407951]; PRKG1 [PMID 12809504, 19778940]; RPS6KA5 [PMID 1547771, 8413226, 10318869, 11859076, 12660819, 12684542 and 7 more].
SRF has its state changed by CSNK2A1 [PMID 1547771, 2046671, 18669648, 19778940, 20363803, 22115753 and 1 more].